Regulon: sigM regulon
Species: Corynebacterium glutamicum ATCC 13032
Database: CoryneRegNet 7
Regulator gene: cg3420

Targets (17):
Operon starting at cg1765
  - cg1759: experimental, PMID 17483229
  - sufD (cg1763): experimental, PMID 17483229
  - cg1765: experimental, PMID 17483229
  - sufC (cg1762): experimental, PMID 17483229
  - cg1760: experimental, PMID 17483229
  - sufB (cg1764): experimental, PMID 17483229
  - nifS2 (cg1761): experimental, PMID 17483229
- cg1091: predicted, PMID 17483229
- cg1696: predicted, PMID 17483229
- clpB (cg3079): predicted, PMID 17483229
- trxB (cg3422): experimental, PMID 17483229
Operon starting at cg0690
  - groES (cg0690): predicted, PMID 17483229
  - groEL (cg0691): predicted, PMID 17483229
- cg3078: predicted, PMID 17483229
- trxB1 (cg3299): experimental, PMID 17483229
Operon starting at cg3423
  - trxC (cg3423): experimental, PMID 17483229
  - cwlM (cg3424): experimental, PMID 17483229
